Protein: PBK (PDZ binding kinase)
Organism: Homo sapiens
Source: PhosphoSitePlus regulatory sites
Protein type: Cancer Testis Antigen (CTA); EC 2.7.12.2; KINASE; Kinase, protein; Protein kinase, Other; Protein kinase, Ser/Thr (non-receptor); Protein kinase, dual-specificity (non-receptor)
UniProt: Q96KB5

Modified sites with a known effect (4):
- T9 phosphorylation: EGISNFKtPSKLSEK | function: protein stabilization; molecular association, regulation; phosphorylation; enzymatic activity, induced | process: carcinogenesis, induced; cell growth, induced; cytoskeletal reorganization; signaling pathway regulation | protein binding: CCNB1 (induced); TUBA4A (induced); CDK1 (induced) | note: Inhibits P38 phosphorylation, induces EMT; induces phosphorylation of PRPK, regulates Pbk/PRPK pathway | PMID 15541388; 16291951; 29904102; 38363020
- S32 phosphorylation: PTINIPAsPFMQKLG | process: carcinogenesis, induced; cell growth, induced; apoptosis, inhibited | PMID 35546143
- Y74 phosphorylation: NPICNDHyRSVYQKR | domain Pkinase | function: protein stabilization; phosphorylation; enzymatic activity, induced | process: cell cycle regulation; carcinogenesis, induced; cell growth, induced; apoptosis, inhibited; signaling pathway regulation | PMID 27016416; 31611604; 35546143; 35780928; 36167821
- Y272 phosphorylation: DFDDEAYyAALGTRP | domain Pkinase | function: protein stabilization; enzymatic activity, induced | process: carcinogenesis, induced; cell motility, induced; cell growth, induced | PMID 27016416; 37016377
